A KEGG ortholog group

This ortholog is F-box protein 8.
KEGG ortholog K10294
Symbol: FBXO8

Genes in model organisms
* Homo sapiens (human): FBXO8
* Mus musculus (house mouse): Fbxo8
* Rattus norvegicus (rat): Fbxo8
